Signed pathway graph from NCI-PID. Organism: Homo sapiens.

Fibronectin activates or gives rise to (+) PAK1; SDC4; FAK
RHOA activates or gives rise to (+) FAK
RHOA promotes (+) positive regulation of focal adhesion formation (process)
F2 activates or gives rise to (+) SDC4
MMP9 107-707 activates or gives rise to (+) SDC4
PKC delta activates or gives rise to (+) SDC4
PLG activates or gives rise to (+) SDC4
RAC1/GDP activates or gives rise to (+) PAK1
alpha5/beta1 Integrin activates or gives rise to (+) PAK1
SDC4 activates or gives rise to (+) PAK1; FAK; SDC4
SDC4 suppresses (-) cell migration (process)
Syndecan-4/TFPI is a complex of TFPI, SDC4
Syndecan-4/Tenascin C is a complex of Tenascin C, SDC4
Syndecan-4/Tenascin C promotes (+) integrin-mediated signaling pathway (process)
Syndecan-4/Midkine is a complex of MDK, SDC4
Syndecan-4/Syndesmos is a complex of NUDT16L1, SDC4
Syndecan-4/Syndesmos promotes (+) cytoskeleton organization (process)
Syndecan-4/PI-4-5-P2 is a complex of PI-4-5-P2, SDC4
PRKCA is released or formed from Syndecan-4/PI-4-5-P2, SDC4
PRKCA activates or gives rise to (+) PAK1; SDC4
PRKCA promotes (+) positive regulation of focal adhesion formation (process)
Syndecan-4/PI-4-5-P2/PKC alpha is a complex of Syndecan-4/PI-4-5-P2, PRKCA
Syndecan-4/PKC alpha is a complex of Syndecan-4/PI-4-5-P2, PRKCA
PAK1 promotes (+) cell adhesion (process)
Syndecan-4/TACI is a complex of TNFRSF13B, SDC4
Syndecan-4/GIPC is a complex of GIPC1, SDC4
Syndecan-4/GIPC promotes (+) cell migration (process)
Syndecan-4/TSP1 is a complex of THBS1, SDC4
Syndecan-4/TSP1 promotes (+) vasculogenesis (process)
Syndecan-4/Dynamin is a complex of DNM2, SDC4
Syndecan-4/FGFR1/FGF is a complex of FGFR1, FGF2, SDC4
Syndecan-4/Laminin alpha1 is a complex of LAMA1, SDC4
Syndecan-4/Laminin alpha1 promotes (+) positive regulation of cell adhesion (process)
Syndecan-4/RANTES is a complex of CCL5, SDC4
Syndecan-4/alpha-Actinin is a complex of ACTN1, SDC4
Syndecan-4/Syntenin is a complex of SDCBP, SDC4
Syndecan-4/ADAM12 is a complex of ADAM12, SDC4
Syndecan-4/ADAM12 promotes (+) positive regulation of focal adhesion formation (process)
Syndecan-4/CXCL12 is a complex of CXCL12, SDC4
Syndecan-4/CXCL12/CXCR4 is a complex of CXCR4, Syndecan-4/CXCL12
Syndecan-4/CXCL12/CXCR4 promotes (+) positive regulation of JNK cascade (process); positive regulation of MAPKKK cascade (process)
Syndecan-4/FZD7 is a complex of FZD7, SDC4
Syndecan-4/Laminin alpha3 is a complex of Laminin alpha3, SDC4
Syndecan-4/Laminin alpha3 promotes (+) positive regulation of cell adhesion (process)

Genes (26): ACTN1, ADAM12, CCL5, CXCL12, CXCR4, DNM2, F2, FGF2, FGFR1, FZD7, GIPC1, LAMA1, MDK, MMP9, NUDT16L1, PAK1, PLG, PRKCA, PTK2, RAC1, RHOA, SDC4, SDCBP, TFPI, THBS1, TNFRSF13B

Pathway: Syndecan-4-mediated signaling events